MNXR186165: reaction in the MetaNetX namespace

Reaction: an [RNA]-3'-guanosine-3'-phosphate (MNXM1101039) + 5Prime-OH-Terminated-RNAs (MNXM729272) = RNA-Containing-Guanosine (MNXM1101061) + H2O (WATER)
Not balanced or not checked.
EC numbers: 3.1.27.3 (Transferred entry: 4.6.1.24)

The same reaction in each source database:
- ModelSEED rxn45204: H2O + RNA-Containing-Guanosine = H+ + 5Prime-OH-Terminated-RNAs + RNA-3prime-Guanosine-3prime-P
